# Phosphoenolpyruvate carboxylase (ppc, PA3687); also called PEPC, PEPCase

Organism: Pseudomonas aeruginosa PAO1
General function: Involved in phosphoenolpyruvate carboxylase activity
Specific function: Through the carboxylation of phosphoenolpyruvate (PEP) it forms oxaloacetate, a four-carbon dicarboxylic acid source for the tricarboxylic acid cycle

## Reactions
oxaloacetate + phosphate <=> phosphoenolpyruvate + hydrogen carbonate
oxaloacetate + phosphate <=> phospho enolpyruvate + hydrogen carbonate

## Pathways
Carbon fixation in photosynthetic organisms (pae00710); Metabolic pathways (pae01100); Methane metabolism (pae00680); Microbial metabolism in diverse environments (pae01120); Pyruvate metabolism (pae00620); Reductive carboxylate cycle (CO2 fixation) (pae00720)

## Metabolites
Carbon dioxide; Carbonic acid; Hydrogen ion; Inorganic phosphate; Oxalacetic acid; Phosphate; Phosphoenolpyruvic acid; Water

## Gene Ontology
Function: carbon-carbon lyase activity; carboxy-lyase activity; catalytic activity; lyase activity; phosphoenolpyruvate carboxykinase activity; phosphoenolpyruvate carboxylase activity
Process: acetyl-CoA catabolic process; acetyl-CoA metabolic process; carbon fixation; cellular metabolic process; coenzyme metabolic process; cofactor metabolic process; metabolic process; organic substance metabolic process; tricarboxylic acid cycle